L-histidine biosynthesis in Shewanella amazonensis (strain ATCC BAA-1098 / SB2B)

Class: Amino-acid biosynthesis

Sub-pathway: L-histidine from 5-phospho-alpha-D-ribose 1-diphosphate
Step 4 of 9: 1-(5-phosphoribosyl)-5-[(5-phosphoribosylamino)methylideneamino] imidazole-4-carboxamide isomerase, gene hisA (Sama_1946), UniProt A1S6Z5, EC 5.3.1.16
  1-(5-phospho-beta-D-ribosyl)-5-[(5-phospho-beta-D-ribosylamino)methylideneamino]imidazole-4-carboxamide = 5-[(5-phospho-1-deoxy-D-ribulos-1-ylimino)methylamino]-1-(5-phospho-beta-D-ribosyl)imidazole-4-carboxamide [RHEA:15469]
  Location: Cytoplasm
  Evidence for the pathway: by sequence model
Step 5 of 9: Imidazole glycerol phosphate synthase subunit HisF, gene hisF (Sama_1947), UniProt A1S6Z6, EC 4.3.2.10
  5-[(5-phospho-1-deoxy-D-ribulos-1-ylimino)methylamino]-1-(5-phospho-beta-D-ribosyl)imidazole-4-carboxamide + L-glutamine = D-erythro-1-(imidazol-4-yl)glycerol 3-phosphate + 5-amino-1-(5-phospho-beta-D-ribosyl)imidazole-4-carboxamide + L-glutamate + H(+) [RHEA:24793]
  Location: Cytoplasm
  Function: IGPS catalyzes the conversion of PRFAR and glutamine to IGP, AICAR and glutamate. The HisF subunit catalyzes the cyclization activity that produces IGP and AICAR from PRFAR using the ammonia provided by the HisH subunit.
  Evidence for the pathway: by sequence model
Step 7 of 9: Histidinol-phosphate aminotransferase, gene hisC (Sama_1943), UniProt A1S6Z2, EC 2.6.1.9
  L-histidinol phosphate + 2-oxoglutarate = 3-(imidazol-4-yl)-2-oxopropyl phosphate + L-glutamate [RHEA:23744]
  Cofactors: pyridoxal 5'-phosphate
  Evidence for the pathway: by sequence model
